Levofloxacin Drug Metabolism Action Pathway (SMP0143557, PW145225)

Organism: Homo sapiens
Category: Drug Action

Compounds and other labels in the diagram
Levofloxacin